Ortholog: beta-ketoacyl ACP synthase
KEGG ortholog K21783
Symbol: pigJ, redX
EC: 2.3.1.-

Reactions catalysed:
  Pyrrole-2-carbonyl-[pcp] + Acyl-carrier protein <=> Pyrrolyl-2-carboxyl-S-[acyl-carrier protein] + Peptidyl-carrier protein (R11665)

Pathways:
  Prodigiosin biosynthesis (map00333)
  Metabolic pathways (map01100)
  Biosynthesis of secondary metabolites (map01110)

Modules:
  Prodigiosin biosynthesis, L-proline => prodigiosin (M00837)
  Undecylprodigiosin biosynthesis, L-proline => undecylprodigiosin (M00838)

Cross-references:
  COG: COG3321

References:
  Williamson NR et al. Biosynthesis of the red antibiotic, prodigiosin, in Serratia: identification of a novel 2-methyl-3-n-amyl-pyrrole (MAP) assembly pathway, definition of the terminal condensing enzyme, and implications for undecylprodigiosin biosynthesis in Streptomyces. Mol Microbiol 56:971-89 (2005) doi:10.1111/j.1365-2958.2005.04602.x
  Harris AK et al. The Serratia gene cluster encoding biosynthesis of the red antibiotic, prodigiosin, shows species- and strain-dependent genome context variation. Microbiology 150:3547-60 (2004) doi:10.1099/mic.0.27222-0
